Organism: Homo sapiens
Source: DisGeNet, disease

Members (28):
- ACTA2, ADORA1, ADORA3, AVP, BAX, CD68, CKM, CP, CXCL12, CXCR3, CYCS, EGR1, HMOX1, IL6, MAPK9, NOS3, OXT, PCNA, PLAU, PPARG, REN, S100A4, SERPINH1, SOD1, SOD2, SST, TP53, XDH

Category: Ischemia